Organism: Yersinia pseudotuberculosis serotype O:3 (strain YPIII)

Sub-pathway: CO(2) and NH(3) from urea (urease route)
Step 1 of 1: Urease subunit gamma, gene ureA (YPK_1131), UniProt B1JR69, EC 3.5.1.5
  urea + 2 H2O + H(+) = hydrogencarbonate + 2 NH4(+) [RHEA:20557]
  Location: Cytoplasm
  Evidence for the pathway: by sequence model
Step 1 of 1: Urease subunit alpha, gene ureC (YPK_1133), UniProt B1JR71, EC 3.5.1.5
  urea + 2 H2O + H(+) = hydrogencarbonate + 2 NH4(+) [RHEA:20557]
  Cofactors: Ni cation
  Location: Cytoplasm
  Evidence for the pathway: by sequence model

Pathway: urea degradation (nitrogen metabolism) in Yersinia pseudotuberculosis serotype O:3 (strain YPIII).
